Organism: Rhodopseudomonas palustris (strain BisB5)

Sub-pathway: dUMP from dCTP (dUTP route)
Step 2 of 2: Deoxyuridine 5'-triphosphate nucleotidohydrolase, gene dut (RPD_0208), UniProt Q13EP1, EC 3.6.1.23
  dUTP + H2O = dUMP + diphosphate + H(+) [RHEA:10248]
  Cofactors: Mg(2+)
  Evidence for the pathway: by sequence model

Pathway: dUMP biosynthesis (pyrimidine metabolism) in Rhodopseudomonas palustris (strain BisB5).
